MNXR204056: reaction in the MetaNetX namespace

Reaction: 6-hydroxy-fluvastatin-glucuronide (MNXM1581265) [side 1] + H(+) (MNXM1) [side 1] + ADP (MNXM40333) [side 1] + phosphate (MNXM9) [side 1] = 6-hydroxy-fluvastatin-glucuronide (MNXM1581265) [side 2] + ATP (MNXM3) [side 1] + H2O (WATER) [side 1]
Mass and charge balanced. Transport between compartments.
Compounds:
- 6-hydroxy-fluvastatin-glucuronide (MNXM1581265; vmhM:6ohfvsglu), C30H32FNNaO11, charge -1, SMILES CC(C)N1C(C=CC(O)CC(O)CC(=O)[O-])=C(C2=CC=C(F)C=C2)C2=C1C=CC=C2OC1OC(C(=O)[O-])C(O)C(O)C1O.[Na+]
- H(+) (MNXM1; mnx:PROTON), H, charge 1, SMILES [H+]
- ADP (MNXM40333; chebi:456216), C10H12N5O10P2, charge -3, SMILES NC1=NC=NC2=C1N=CN2[C@@H]1O[C@H](COP(=O)([O-])OP(=O)([O-])[O-])[C@@H](O)[C@H]1O
- phosphate (MNXM9; chebi:43474), HO4P, charge -2, SMILES [H]OP(=O)([O-])[O-]
- ATP (MNXM3; chebi:30616), C10H12N5O13P3, charge -4, SMILES NC1=NC=NC2=C1N=CN2[C@@H]1O[C@H](COP(=O)([O-])OP(=O)([O-])OP(=O)([O-])[O-])[C@@H](O)[C@H]1O
- H2O (WATER; mnx:WATER), H2O, charge 0, SMILES [H]O[H]

The same reaction in each source database:
- VMH 6OHFVSGLUabc: Water [cytosol] + ATP [cytosol] + 6-hydroxy-fluvastatin-glucuronide [extracellular] => h [cytosol] + ADP [cytosol] + hydrogenphosphate [cytosol] + 6-hydroxy-fluvastatin-glucuronide [cytosol]
